Slc34a2 (MGI:MGI:1342284)
Organism: Mus musculus
Type: Gene Ontology causal activity model

Annotated activities:
- Slc34a2 acts causally upstream of or within in utero embryonic development [mutant phenotype: PMID 19233126]
- Slc34a2 acts causally upstream of or within phosphate ion transport [genetic interaction: PMID 12773415]
- Slc34a2 has sodium:phosphate symporter activity [direct assay: PMID 9826740]
Other statements:
- Slc34a2 (located in apical plasma membrane) [direct assay: PMID 12773415]
- Slc34a2 (located in brush border) [direct assay: PMID 12773415]